Pathway figure: Lung cancer in women: role of estrogens
Paper: Lung cancer in women: role of estrogens. Subhankar Chakraborty, et al. Expert Rev Respir Med. ;4(4):509-518. PMC2928145, F1
Automatic matches of the figure's words to Mus musculus gene names (unchecked): Egfr, Grb2, ras

Caption: Lung cancer cells predominantly express ERβ. The full-length ERα, the primary functional receptor in breast cancer cells, is not expressed in most lung cancer cells and tissues. Instead, they express a variant of ERα that lacks the exon 4 at the amino terminus (which contains the nuclear localization signal. As a result, ERα is expressed in the cytoplasm of non-small-cell lung cancer (NSCLC) cells and tissues, while ERβ predominantly localizes to the cytoplasm and is believed to mediate the transcriptional effects of estrogen in NSCLC. Estrogen (17-β estradiol or E2β) present in the extracellular space diffuses through the cell membrane and binds to cytosolic ERs, α or β. The ERs in the cytoplasm are normally kept inactive by binding of a complex containing HSP90. Binding with estrogen causes the inhibitory complex to dissociate, thereby activating the receptor. The ligand-bound receptor then either dimerizes and is imported into the nucleus (classical pathway [I] mediated by ERβ) or translocates to the cell membrane where it associates with receptor tyrosine kinases like the EGFR (alternate pathway [II] mediated by either ERα and/or ERβ). The ER proteins have been shown to colocalize in caveolae, which are plasma membrane-associated lipid rafts that provide the appropriate environment for interaction with cell surface receptors like EGFR. This interaction with EGFR forms the basis of employing EGFR tyrosine kinase inhibitors in combination with anti-estrogens (e.g., fulvestrant, a competitive antagonist of estrogen binding to the ER) for the treatment of lung cancer. In the case of ERα, palmitoylation of a cysteine residue (Cys477) is crucial for its localization to the plasma membrane. The activation of EGFR by ERα or β (bound to the ligand E2β) leads to phosphorylation of the adaptor protein Shc, which in turn associates with the GRB2–SOS complex, activating the Ras/Raf/MAPK pathway. The activated ERK (p44/p42 MAPK) then migrates to the nucleus where it activates the transcription of genes that promote proliferation and invasion of NSCLC cells. In addition, the ligand-bound ERβ receptor, upon translocating to the nucleus, binds directly to gene promoters containing the ERE where it recruits the p160 coactivator GRIP1/TIF2 and thus activates genes that promote cell cycle progression (Id-2 and cyclin D1) and therefore induces proliferation of NSCLC cells.EGFR: EGF receptor; ER: Estrogen receptor; ERE: Estrogen response element; ERK: Extracellular signal-regulated kinase; GRB: Growth factor receptor-bound protein; GRIP: Glutamate receptor interacting protein; HSP: Heat-shock protein; SOS: Son of sevenless.
